Reaction: NADH + H+ + O2 + 4-Sulfobenzoate <-> NAD+ + 3,4-Dihydroxybenzoate + Sulfite (SABIO-RK)